Relations of Homo sapiens BPIFC in Comparative Toxicogenomics Database, through Pathway Commons

BPIFC is affected by 2,3,7,8-tetrachlorodibenzodioxine [PMID 23152189]; Arsenic [PMID 32525701]; Lactic Acid [PMID 30851411]; N(alpha)-methyl-L-tryptophan [PMID 31054353]; benzo[a]pyrene [PMID 27901495]; hydroquinone [PMID 31256213].